Immunotherapies that target CAFs
Cancer-associated fibroblasts: an emerging target of anti-cancer immunotherapy. Tongyan Liu, et al. J Hematol Oncol. 2019;12:86. PMC6714445, F4

Immunotherapies that target CAFs. Four general approaches that target cancer-associated fibroblasts (CAFs) for cancer immunotherapy. ① Fibroblast activation protein+ (FAP+) CAFs can be directly eliminated by transgenic technologies, immunotherapies, and oncolytic adenovirus. ② Targeting the important signals and effectors of CAFs, such as CX-chemokine ligand 12-CX chemokine receptor 4 (CXCL12-CXCR4) interaction, Janus kinase-signal transducer and activator of transcription 3 (JAK-STAT3) pathway, transforming growth factor-β (TGF-β), and Hedgehog signaling pathway, can be used to inhibit the function of CAFs. ③ A reprogramming strategy such as vitamin A and vitamin D can be adopted to dedifferentiate activated CAFs to resident (normalized) fibroblasts. ④ CAF-derived extracellular matrix (ECM) proteins and associated signaling pathway can be targeted to induce stromal depletion. CAR chimeric antigen receptor, mAb monoclonal antibody, MDSC myeloid-derived suppressor cell, TAM tumor-associated macrophage, Treg cell regulatory T cell
